DDX23: pathway-derived functional interactions
Reactome functional interaction network. Organism: Homo sapiens.

DDX23 acts on [catalysis, same complex, shared input] ACIN1, AQR, BCAS2, BUD13, BUD31, CDC5L, CRNKL1, CTNNBL1, CWC15, CWC22, CWC27, DHX16, EIF4A3, GPKOW, HSPA8, ISY1, MFAP1, PLRG1, PNN, PPIE, PPIL1, PRCC, PRPF19, PRPF38A, RBM22, RBMX2, RNPS1, SAP18, SNIP1, SNW1, UBL5, WBP4, XAB2, ZMAT2.
DDX23 acts on [catalysis, shared input] CCDC12, PPIL2, PPIL3, RNF113A, ZNF830.
DDX23 acts on and is acted on by [catalysis, same complex, shared input] PQBP1, WBP11.
DDX23 is functionally linked, without direction, to [same complex, shared input] ALYREF, CCAR1, CDC40, CHERP, DDX39B, DDX42, DDX46, DDX5, DHX15, DHX9, DNAJC8, FUS, GTF2F1, GTF2F2, HNRNPA1, HNRNPA2B1, HNRNPA3, HNRNPC, HNRNPD, HNRNPF, HNRNPH1, HNRNPH2, HNRNPK, HNRNPL, HNRNPM, HNRNPR, HNRNPU, IK, MTREX, NCBP1, NCBP2, PCBP1, PCBP2, PDCD7, PHF5A, POLR2A, POLR2B, POLR2C, POLR2D, POLR2E, POLR2F, POLR2G, POLR2H, POLR2I, POLR2J, POLR2K, POLR2L, PRP4K, PRPF40A, PTBP1, PUF60, RBM10, RBM17, RBM25, RBM39, RBM5, RBMX, RNPC3, SF3A1, SF3A2, SF3A3, SF3B1, SF3B2, SF3B3, SF3B4, SF3B5, SF3B6, SMNDC1, SMU1, SNRNP25, SNRNP35, SNRNP48, SNRNP70, SNRPA, SNRPA1, SNRPB, SNRPB2, SNRPC, SNRPD1, SNRPD2, SNRPD3, SNRPE, SNRPF, SNRPG, SNRPN, SRRM1, SRRM2, SRRT, SRSF1, SRSF10, SRSF11, SRSF12, SRSF2, SRSF3, SRSF4, SRSF5, SRSF6, SRSF7, SRSF8, SRSF9, SUGP1, TCERG1, TRA2B, U2AF1, U2AF1L4, U2AF2, U2SURP, YBX1, ZCRB1, ZMAT5, ZRSR2.
DDX23 is functionally linked, without direction, to [same complex] CD2BP2, CLP1, CPSF1, CPSF2, CPSF3, CPSF4, CPSF6, CPSF7, CSTF1, CSTF2, CSTF2T, CSTF3, CWC25, DHX38, EFTUD2, ELAVL1, ELAVL2, FIP1L1, HNRNPA0, HNRNPUL1, LSM2, LSM3, LSM4, LSM5, LSM6, LSM7, LSM8, NUDT21, PABPN1, PAPOLA, PCF11, PPIH, PRPF3, PRPF31, PRPF4, PRPF6, PRPF8, RBM42, SART1, SNRNP200, SNRNP27, SNRNP40, SNU13, SYMPK, TXNL4A, USP39, WDR33.
DDX23 is functionally linked, without direction, to [shared input] HTATSF1, PPP1R8.